Organism: Homo sapiens

Regulation collected from pathway and interaction resources:
- APP (Amyloid-beta precursor protein) acts on [this gene product] [CellTalkDB; PMID 22734645]
- FOXP3 (Forkhead box protein P3) regulates transcription of [this gene product] [HTRIdb; PMID 20554955]

Intercellular roles and location: cell surface, extracellular, intracellular, plasma membrane transmembrane, receptor, transmembrane, transmembrane predicted

Target: LRP10
Identifier: Q7Z4F1
Protein name: Low-density lipoprotein receptor-related protein 10